MNXR172430: glucan 1,3-beta-glucosidase

Reaction: beta-D-glucose (MNXM1364060) + [3)-beta-D-Glcp-(1->]5 (MNXM490668) = laminarihexaose (MNXM746743) + H2O (WATER)
Mass and charge balanced.
Compounds:
- beta-D-glucose (MNXM1364060; chebi:15903), C6H12O6, charge 0, SMILES OC[C@H]1O[C@@H](O)[C@H](O)[C@@H](O)[C@@H]1O
- [3)-beta-D-Glcp-(1->]5 (MNXM490668; chebi:136431), C30H52O26, charge 0, SMILES OC[C@H]1O[C@@H](O[C@@H]2[C@@H](O)[C@H](O[C@@H]3[C@@H](O)[C@H](O[C@@H]4[C@@H](O)[C@H](O[C@@H]5[C@@H](O)[C@H](O)O[C@H](CO)[C@H]5O)O[C@H](CO)[C@H]4O)O[C@H](CO)[C@H]3O)O[C@H](CO)[C@H]2O)[C@H](O)[C@@H](O)[C@@H]1O
- laminarihexaose (MNXM746743; chebi:142494), C36H62O31, charge 0, SMILES OC[C@H]1O[C@@H](O[C@@H]2[C@@H](O)[C@H](O[C@@H]3[C@@H](O)[C@H](O[C@@H]4[C@@H](O)[C@H](O[C@@H]5[C@@H](O)[C@H](O[C@H]6[C@H](O)[C@@H](CO)OC(O)[C@@H]6O)O[C@H](CO)[C@H]5O)O[C@H](CO)[C@H]4O)O[C@H](CO)[C@H]3O)O[C@H](CO)[C@H]2O)[C@H](O)[C@@H](O)[C@@H]1O
- H2O (WATER; mnx:WATER), H2O, charge 0, SMILES [H]O[H]
EC numbers: 3.2.1.58 (glucan 1,3-beta-glucosidase)

The same reaction in each source database:
- SABIO-RK 14584: H2O + Laminarihexaose = beta-D-Glucose + Laminaripentaose
